An enzyme

Reaction:
  5alpha-cholest-7-en-3beta-ol = 5alpha-cholest-8-en-3beta-ol

Reactions in KEGG:
  4alpha-Methylcholesta-8-en-3beta-ol <=> Methostenol (R04671)
  Zymosterol <=> 5alpha-Cholesta-7,24-dien-3beta-ol (R04804)
  4alpha-Methylfecosterol <=> 24-Methylenelophenol (R07484)
  Lathosterol <=> 5alpha-Cholest-8-en-3beta-ol (R03353)

Substrates:
  5alpha-cholest-7-en-3beta-ol

Products:
  5alpha-cholest-8-en-3beta-ol

Pathways:
  Steroid biosynthesis (map00100)
  Metabolic pathways (map01100)
  Biosynthesis of secondary metabolites (map01110)

The enzyme described above: cholestenol Delta-isomerase
EC 5.3.3.5
Class: Isomerases > Intramolecular oxidoreductases > Transposing C=C bonds
Systematic name: Delta7-cholestenol Delta7-Delta8-isomerase

Orthologs:
  cholestenol Delta-isomerase (EBP, K01824): human EBP; Arabidopsis HYD1

History:
  EC 5.3.3.5 created 1972

References:
  Wilton DC et al. The reversibility of the delta8-cholestenol-delta7-cholestenol isomerase reaction in cholesterol biosynthesis. Biochem J 114:71-3 (1969) PMID:5810070
